Curated chemical-gene interactions, Comparative Toxicogenomics Database
Organism: Mus musculus

The compound results in increased expression of mRNA:
- Gclc, Hmox1, Nqo1 (PMID 26111761)

The compound results in increased phosphorylation of protein:
- Mapk1, Mapk3 (PMID 26111761)

The compound results in increased expression of protein:
- Hmox1 (PMID 26111761)

The compound results in decreased expression of protein:
- Keap1 (PMID 26111761)

The compound affects the localization of protein:
- Nfe2l2 (PMID 26111761)

Interactions in context:
- 2-(4-morpholinyl)-8-phenyl-4H-1-benzopyran-4-one inhibits the reaction [the compound results in increased expression of HMOX1 protein] (PMID 26111761)
- Dithiothreitol inhibits the reaction [the compound results in increased expression of HMOX1 protein] (PMID 26111761)
- Mercaptoethanol inhibits the reaction [the compound results in increased expression of HMOX1 protein] (PMID 26111761)
- NFE2L2 protein promotes the reaction [the compound results in increased expression of HMOX1 protein] (PMID 26111761)
- SB 203580 inhibits the reaction [the compound results in increased expression of HMOX1 protein] (PMID 26111761)
- U 0126 inhibits the reaction [the compound results in increased expression of HMOX1 protein] (PMID 26111761)
- 2-(4-morpholinyl)-8-phenyl-4H-1-benzopyran-4-one inhibits the reaction [the compound affects the localization of NFE2L2 protein] (PMID 26111761)
- SB 203580 inhibits the reaction [the compound affects the localization of NFE2L2 protein] (PMID 26111761)
- U 0126 inhibits the reaction [the compound affects the localization of NFE2L2 protein] (PMID 26111761)

Effects on cell and tissue processes:
- 2-(4-morpholinyl)-8-phenyl-4H-1-benzopyran-4-one inhibits the reaction [the compound inhibits the reaction [tert-Butylhydroperoxide results in increased positive regulation of cell death]], in Macrophages, Cell Line (PMID 26111761)
- the compound inhibits the reaction [tert-Butylhydroperoxide results in increased positive regulation of cell death], in Macrophages, Cell Line (PMID 26111761)
- SB 203580 inhibits the reaction [the compound inhibits the reaction [tert-Butylhydroperoxide results in increased positive regulation of cell death]], in Macrophages, Cell Line (PMID 26111761)
- U 0126 inhibits the reaction [the compound inhibits the reaction [tert-Butylhydroperoxide results in increased positive regulation of cell death]], in Macrophages, Cell Line (PMID 26111761)
- zinc protoporphyrin inhibits the reaction [the compound inhibits the reaction [tert-Butylhydroperoxide results in increased positive regulation of cell death]], in Macrophages, Cell Line (PMID 26111761)
- the compound results in increased positive regulation of ERK1 and ERK2 cascade, in Macrophages, Cell Line (PMID 26111761)
- the compound results in increased positive regulation of p38MAPK cascade, in Macrophages, Cell Line (PMID 26111761)
- the compound results in increased positive regulation of protein kinase B signaling, in Macrophages, Cell Line (PMID 26111761)

Compound: farrerol (MeSH C015881)
